Isoniazid (part 2 of 2)
Homo sapiens, Comparative Toxicogenomics Database, MeSH D007538

- Isoniazid affects cellular metabolic process, in Hepatocytes, Cells, Cultured (PMID 35156134)
- [Isoniazid affects cellular metabolic process] which results in increased abundance of Calcium, in Hepatocytes, Cells, Cultured (PMID 35156134)
- [Isoniazid co-treated with Rifampin co-treated with Pyrazinamide co-treated with Ethambutol] affects the reaction [Bile Acids and Salts results in decreased cellular metabolic process], in Liver, Cell Line, Tumor (PMID 35835356)
- [Isoniazid co-treated with Rifampin co-treated with Pyrazinamide co-treated with Ethambutol] results in decreased cellular metabolic process, in Liver, Cell Line, Tumor (PMID 35835356)
- Isoniazid results in decreased cellular metabolic process, in Hep G2 Cells (PMID 20433247, 31332904, 40015660)
- Isoniazid results in decreased cellular metabolic process, in Hepatocytes, Cell Line, Tumor (PMID 40015660)
- Quercetin inhibits the reaction [Isoniazid results in decreased cellular metabolic process], in Hep G2 Cells (PMID 31332904)
- Isoniazid results in decreased cellular respiration, in Hep G2 Cells, Mitochondria (PMID 40015660)
- [Bile Acids and Salts results in increased cellular response to antibiotic] which results in increased susceptibility to Isoniazid, in Hepatocytes, Cell Line, Tumor (PMID 32673658)
- Isoniazid affects choline metabolic process, in Hep G2 Cells (PMID 40015660)
- [Isoniazid affects choline metabolic process] which results in decreased abundance of Phosphorylcholine, in Hep G2 Cells (PMID 40015660)
- Isoniazid affects citrate metabolic process, in Hep G2 Cells (PMID 40015660)
- [Isoniazid affects citrate metabolic process] which results in decreased abundance of Citric Acid, in Hep G2 Cells (PMID 40015660)
- Isoniazid affects creatine metabolic process, in Hep G2 Cells (PMID 40015660)
- [Isoniazid affects creatine metabolic process] which results in decreased abundance of Creatine, in Hep G2 Cells (PMID 40015660)
- Isoniazid affects cytosine metabolic process, in Hep G2 Cells (PMID 40015660)
- [Isoniazid affects cytosine metabolic process] which results in decreased abundance of 2'-deoxycytidine 5'-triphosphate, in Hep G2 Cells (PMID 40015660)
- Isoniazid results in increased detection of oxidative stress, in Hep G2 Cells (PMID 40015660)
- Isoniazid results in increased detection of oxidative stress, in Hepatocytes, Cell Line, Tumor (PMID 40015660)
- [Isoniazid results in increased detection of oxidative stress] which results in increased abundance of Reactive Oxygen Species, in Hep G2 Cells (PMID 40015660)
- [Isoniazid results in increased detection of oxidative stress] which results in increased abundance of Reactive Oxygen Species, in Hepatocytes, Cell Line, Tumor (PMID 40015660)
- NFE2L2 protein affects the reaction [[Isoniazid results in increased detection of oxidative stress] which results in increased abundance of Reactive Oxygen Species], in Hep G2 Cells (PMID 40015660)
- Taurodeoxycholic Acid inhibits the reaction [[Isoniazid results in increased detection of oxidative stress] which results in increased abundance of Reactive Oxygen Species], in Hep G2 Cells (PMID 40015660)
- Isoniazid results in increased DNA catabolic process, endonucleolytic, in Hep G2 Cells (PMID 20433247)
- Isoniazid results in decreased fat cell differentiation, in Adipose Tissue, Stem Cells (PMID 24128855)
- Isoniazid affects glutathione biosynthetic process, in Hepatocytes, Cells, Cultured (PMID 30426164)
- Isoniazid affects glutathione biosynthetic process, in Hep G2 Cells (PMID 31332904)
- [Isoniazid affects glutathione biosynthetic process] which results in decreased abundance of Glutathione, in Hep G2 Cells (PMID 31332904)
- Quercetin inhibits the reaction [[Isoniazid affects glutathione biosynthetic process] which results in decreased abundance of Glutathione], in Hep G2 Cells (PMID 31332904)
- Isoniazid affects glutathione metabolic process, in Hep G2 Cells (PMID 40015660)
- [Isoniazid affects glutathione metabolic process] which results in decreased abundance of Glutathione, in Hep G2 Cells (PMID 40015660)
- [Isoniazid affects glutathione metabolic process] which results in decreased abundance of Glutathione Disulfide, in Hep G2 Cells (PMID 40015660)
- NFE2L2 protein affects the reaction [[Isoniazid affects glutathione metabolic process] which results in decreased abundance of Glutathione], in Hep G2 Cells (PMID 40015660)
- NFE2L2 protein affects the reaction [[Isoniazid affects glutathione metabolic process] which results in decreased abundance of Glutathione Disulfide], in Hep G2 Cells (PMID 40015660)
- [Bile Acids and Salts co-treated with Isoniazid] results in increased import across plasma membrane, in Hepatocytes, Cell Line, Tumor (PMID 32673658)
- [[Bile Acids and Salts co-treated with Isoniazid] results in increased import across plasma membrane] which results in increased uptake of Chenodeoxycholic Acid, in Hepatocytes, Cell Line, Tumor (PMID 32673658)
- [[Bile Acids and Salts co-treated with Isoniazid] results in increased import across plasma membrane] which results in increased uptake of Deoxycholic Acid, in Hepatocytes, Cell Line, Tumor (PMID 32673658)
- [[Bile Acids and Salts co-treated with Isoniazid] results in increased import across plasma membrane] which results in increased uptake of Glycochenodeoxycholic Acid, in Hepatocytes, Cell Line, Tumor (PMID 32673658)
- [[Bile Acids and Salts co-treated with Isoniazid] results in increased import across plasma membrane] which results in increased uptake of Glycocholic Acid, in Hepatocytes, Cell Line, Tumor (PMID 32673658)
- [[Bile Acids and Salts co-treated with Isoniazid] results in increased import across plasma membrane] which results in increased uptake of Taurochenodeoxycholic Acid, in Hepatocytes, Cell Line, Tumor (PMID 32673658)
- [[Bile Acids and Salts co-treated with Isoniazid] results in increased import across plasma membrane] which results in increased uptake of Taurodeoxycholic Acid, in Hepatocytes, Cell Line, Tumor (PMID 32673658)
- [[Bile Acids and Salts co-treated with Isoniazid] results in increased import across plasma membrane] which results in increased uptake of Taurolithocholic Acid, in Hepatocytes, Cell Line, Tumor (PMID 32673658)
- [[Bile Acids and Salts co-treated with Isoniazid] results in increased import across plasma membrane] which results in increased uptake of ursodoxicoltaurine, in Hepatocytes, Cell Line, Tumor (PMID 32673658)
- Isoniazid results in increased lactate biosynthetic process, in Hep G2 Cells (PMID 27461009)
- Isoniazid results in increased lipid droplet formation, in Hep G2 Cells (PMID 40015660)
- Isoniazid affects lipid metabolic process, in Hep G2 Cells (PMID 35156134)
- Isoniazid affects lipid metabolic process, in Hepatocytes, Cells, Cultured (PMID 35156134)
- [Isoniazid affects lipid metabolic process] which results in increased abundance of Lipids, in Hep G2 Cells (PMID 35156134)
- [Isoniazid affects lipid metabolic process] which results in increased abundance of Lipids, in Hepatocytes, Cells, Cultured (PMID 35156134)
- Isoniazid affects lipid modification, in Hep G2 Cells (PMID 40015660)
- [Isoniazid affects lipid modification] which affects the lipidation of Cardiolipins, in Hep G2 Cells (PMID 40015660)
- [Isoniazid affects lipid modification] which affects the lipidation of Cholesterol Esters, in Hep G2 Cells (PMID 40015660)
- [Isoniazid affects lipid modification] which affects the lipidation of Diglycerides, in Hep G2 Cells (PMID 40015660)
- [Isoniazid affects lipid modification] which affects the lipidation of Fatty Acids, in Hep G2 Cells (PMID 40015660)
- [Isoniazid affects lipid modification] which affects the lipidation of Phosphatidylcholines, in Hep G2 Cells (PMID 40015660)
- [Isoniazid affects lipid modification] which affects the lipidation of Phosphatidylethanolamines, in Hep G2 Cells (PMID 40015660)
- [Isoniazid affects lipid modification] which affects the lipidation of Phosphatidylinositols, in Hep G2 Cells (PMID 40015660)
- [Isoniazid affects lipid modification] which affects the lipidation of Phosphatidylserines, in Hep G2 Cells (PMID 40015660)
- [Isoniazid affects lipid modification] which affects the lipidation of Sphingomyelins, in Hep G2 Cells (PMID 40015660)
- [Isoniazid affects lipid modification] which affects the lipidation of Triglycerides, in Hep G2 Cells (PMID 40015660)
- [Isoniazid affects regulation of mitochondrial membrane potential] which results in increased membrane depolarization, in Hep G2 Cells, Mitochondria (PMID 40015660)
- Isoniazid results in increased mitochondrial depolarization, in Hep G2 Cells, Mitochondria (PMID 40015660)
- Isoniazid results in increased mitochondrion, in Hep G2 Cells, Mitochondria (PMID 40015660)
- Isoniazid affects mitochondrion organization, in Hep G2 Cells, Mitochondria (PMID 40015660)
- Isoniazid affects NAD metabolic process, in Hep G2 Cells (PMID 27461009)
- Isoniazid results in increased natural killer cell mediated cytotoxicity, in Hepatocytes, Cell Line (PMID 32060585)
- [Isoniazid results in increased natural killer cell mediated cytotoxicity] which results in increased secretion of IFNG protein, in Hepatocytes, Cell Line (PMID 32060585)
- NCR3 protein affects the reaction [Isoniazid results in increased natural killer cell mediated cytotoxicity], in Hepatocytes, Cell Line (PMID 32060585)
- Isoniazid results in increased negative regulation of mitochondrial membrane potential, in Hep G2 Cells (PMID 27461009)
- Isoniazid affects nicotinamide metabolic process, in Hep G2 Cells (PMID 40015660)
- [Isoniazid affects nicotinamide metabolic process] which results in increased abundance of Niacin, in Hep G2 Cells (PMID 40015660)
- Isoniazid affects peptide metabolic process, in Hep G2 Cells (PMID 40015660)
- [Isoniazid affects peptide metabolic process] which results in decreased abundance of gamma-glutamyl-leucine, in Hep G2 Cells (PMID 40015660)
- [Bile Acids and Salts co-treated with Isoniazid] results in increased positive regulation of apoptotic process, in Hepatocytes, Cell Line, Tumor (PMID 32673658)
- Isoniazid results in increased positive regulation of apoptotic process, in Hep G2 Cells (PMID 28762043)
- CYP2E1 protein promotes the reaction [Isoniazid results in increased positive regulation of cell death], in Hep G2 Cells (PMID 28762043)
- [Isoniazid analog binds to Cobalt] which results in increased positive regulation of cell death, in HeLa Cells (PMID 22354161)
- [Isoniazid analog binds to Cobalt] which results in increased positive regulation of cell death, in Hep G2 Cells (PMID 22354161)
- [Isoniazid analog binds to Cobalt] which results in increased positive regulation of cell death, in Larynx, Epithelial Cells, Cell Line, Tumor (PMID 22354161)
- [Isoniazid analog binds to Cobalt] which results in increased positive regulation of cell death, in Skin, Epithelial Cells, Cell Line, Tumor (PMID 22354161)
- Isoniazid promotes the reaction [Arsenic Trioxide results in increased positive regulation of cell death], in Monocytes, Cell Line, Tumor (PMID 26708503)
- Isoniazid promotes the reaction [Bile Acids and Salts results in increased positive regulation of cytolysis], in Hepatocytes, Cell Line, Tumor (PMID 32673658)
- Isoniazid results in increased positive regulation of cytosolic calcium ion concentration, in Hep G2 Cells (PMID 28762043)
- Isoniazid results in decreased positive regulation of mitochondrial membrane potential, in Hep G2 Cells (PMID 28762043)
- Isoniazid results in increased positive regulation of mitophagy, in Hep G2 Cells (PMID 27461009)
- CYP2E1 protein promotes the reaction [Isoniazid results in increased positive regulation of reactive oxygen species biosynthetic process], in Hep G2 Cells (PMID 28762043)
- GSTM1 protein inhibits the reaction [CYP2E1 protein promotes the reaction [Isoniazid results in increased positive regulation of reactive oxygen species biosynthetic process]], in Hep G2 Cells (PMID 28762043)
- Isoniazid results in increased positive regulation of reactive oxygen species biosynthetic process, in Hep G2 Cells (PMID 28762043)
- CYP2E1 protein promotes the reaction [Isoniazid results in increased positive regulation of superoxide anion generation], in Hep G2 Cells, Mitochondria (PMID 28762043)
- GSTM1 protein inhibits the reaction [Isoniazid results in increased positive regulation of superoxide anion generation], in Hep G2 Cells, Mitochondria (PMID 28762043)
- Isoniazid results in increased positive regulation of superoxide anion generation, in Hep G2 Cells, Mitochondria (PMID 28762043)
- Isoniazid affects purine nucleoside metabolic process, in Hep G2 Cells (PMID 40015660)
- [Isoniazid affects purine nucleoside metabolic process] which results in decreased abundance of 2-methylthioadenosine, in Hep G2 Cells (PMID 40015660)
- [Isoniazid affects purine nucleoside metabolic process] which results in increased abundance of Deoxyguanosine, in Hep G2 Cells (PMID 40015660)
- Isoniazid affects purine nucleotide metabolic process, in Hep G2 Cells (PMID 40015660)
- [Isoniazid affects purine nucleotide metabolic process] which results in decreased abundance of 2',3'-cyclic AMP, in Hep G2 Cells (PMID 40015660)
- [Isoniazid affects purine nucleotide metabolic process] which results in decreased abundance of NAD, in Hep G2 Cells (PMID 40015660)
- [Isoniazid affects purine nucleotide metabolic process] which results in increased abundance of 2'-deoxyguanosine 5'-phosphate, in Hep G2 Cells (PMID 40015660)
- Isoniazid affects pyrimidine nucleoside metabolic process, in Hep G2 Cells (PMID 40015660)
- [Isoniazid affects pyrimidine nucleoside metabolic process] which results in increased abundance of Thymidine, in Hep G2 Cells (PMID 40015660)
- Isoniazid affects reactive oxygen species biosynthetic process, in Hepatocytes, Cells, Cultured (PMID 30426164)
- Isoniazid affects reactive oxygen species metabolic process, in Hepatocytes, Cells, Cultured (PMID 35156134)
- Isoniazid affects reactive oxygen species metabolic process, in Hep G2 Cells (PMID 20433247)
- [Isoniazid affects reactive oxygen species metabolic process] which results in increased abundance of Reactive Oxygen Species, in Hepatocytes, Cells, Cultured (PMID 35156134)
- [Isoniazid affects reactive oxygen species metabolic process] which results in increased abundance of Reactive Oxygen Species, in Hep G2 Cells (PMID 20433247)
- Isoniazid results in increased reactive oxygen species metabolic process, in Hep G2 Cells, Mitochondria (PMID 40015660)
- [Isoniazid results in increased reactive oxygen species metabolic process] which results in increased abundance of Reactive Oxygen Species, in Hep G2 Cells, Mitochondria (PMID 40015660)
- NFE2L2 protein affects the reaction [[Isoniazid results in increased reactive oxygen species metabolic process] which results in increased abundance of Reactive Oxygen Species], in Hep G2 Cells, Mitochondria (PMID 40015660)
- Taurodeoxycholic Acid inhibits the reaction [[Isoniazid results in increased reactive oxygen species metabolic process] which results in increased abundance of Reactive Oxygen Species], in Hep G2 Cells, Mitochondria (PMID 40015660)
- [Isoniazid results in increased abundance of hydrazine] which affects regulation of heme biosynthetic process, in Hepatocytes (PMID 30517741)
- [[Isoniazid results in increased abundance of pyridoxal isonicotinoyl hydrazone] which results in decreased abundance of Iron] which affects regulation of heme biosynthetic process, in Hepatocytes (PMID 30517741)
- 6-chloro-2,3,4,9-tetrahydro-1H-carbazole-1-carboxamide inhibits the reaction [Quercetin inhibits the reaction [Isoniazid affects regulation of mitochondrial membrane potential]], in Hep G2 Cells (PMID 31332904)
- acadesine promotes the reaction [Isoniazid affects regulation of mitochondrial membrane potential], in Hep G2 Cells, Mitochondria (PMID 28556920)
- Isoniazid affects regulation of mitochondrial membrane potential, in Hep G2 Cells, Mitochondria (PMID 28556920, 35156134, 40015660)
- Isoniazid affects regulation of mitochondrial membrane potential, in Hep G2 Cells (PMID 31332904)
- Quercetin inhibits the reaction [Isoniazid affects regulation of mitochondrial membrane potential], in Hep G2 Cells (PMID 31332904)
- Isoniazid results in increased release of cytochrome c from mitochondria, in Hep G2 Cells, Mitochondria (PMID 20433247)
- Isoniazid results in increased response to oxidative stress, in Hep G2 Cells (PMID 17519118)
- Isoniazid affects superoxide anion generation, in Hepatocytes, Cells, Cultured, Mitochondria (PMID 30426164)
- Isoniazid affects superoxide anion generation, in Hep G2 Cells (PMID 20433247)
- [Isoniazid affects superoxide anion generation] which results in increased abundance of Superoxides, in Hep G2 Cells (PMID 20433247)
- Isoniazid results in increased superoxide dismutase activity, in Hep G2 Cells (PMID 20433247)
- Isoniazid affects taurine metabolic process, in Hep G2 Cells (PMID 40015660)
- [Isoniazid affects taurine metabolic process] which results in decreased abundance of Taurine, in Hep G2 Cells (PMID 40015660)
- Isoniazid affects uracil metabolic process, in Hep G2 Cells (PMID 40015660)
- [Isoniazid affects uracil metabolic process] which results in decreased abundance of Uracil, in Hep G2 Cells (PMID 40015660)
